MRP51 (SGD:S000006039)
Organism: Saccharomyces cerevisiae S288C
Type: Gene Ontology causal activity model

Annotated activities:
- MRP51 acts in mitochondrial translational initiation [PMID 9528754]
- MRP51 acts in mitochondrial translation [PMID 9528754]
- MRP51 has structural constituent of ribosome [PMID 9528754]
Other statements:
- MRP51 (located in mitochondrion) [PMID 24769239]
- MRP51 (part of mitochondrial small ribosomal subunit) [PMID 9528754]